Metformin Improves Ileal Epithelial Barrier Function in Interleukin-10 Deficient Mice
Metformin Improves Ileal Epithelial Barrier Function in Interleukin-10 Deficient Mice. Yansong Xue, et al. PLoS One. 2016;11(12):e0168670. PMC5176295, F8

(A) Metformin supplementation induce differentiation of goblet cells and Paneth cells through the activation of AMPK-mediated BMP signaling pathway. The differentiated cells secrete mucins and anti-microbial components that compose the mucus layer (indicated as big blue dots), which enhances epithelial barrier function and thus defense against foreign antigens (indicated as red solid ovals) (B) Chronic inflammation induced by activated pro-inflammatory macrophages destructs epithelial integrity and causes intestinal epithelial abnormal proliferation. Metformin supplementation attenuates chronic inflammatory response and restores barrier function through the activation of AMPK.

Possible Homo sapiens genes, matched automatically to the figure's text: PRKAA2, PRKAG3, BMP1, BMP5, PRKAB1, PRKAA1, BMP4, GDF2, GDF1, GDF6, GDF3, BMP15, GDF7, BMP2, BMP3, PRKAG1, PRKAB2, PRKAG2, BMP8A, GDF5, BMP6, BMP7, BMP10, BMP8B
